# Abdominal Migraine
Organism: Homo sapiens
Source: DisGeNet, disease

Members (9):
CALCA, ESR1, FHL5, HTR2A, LRP1, PRDM16, SUGCT, TGFBR2, TRPM8